polyethylene glycol 400
Homo sapiens, Comparative Toxicogenomics Database, MeSH C000595213

Polyethylene glycol 400 results in decreased expression of protein:
- IL1B (PMID 29953848)
